Organism: Streptococcus agalactiae serotype V (strain ATCC BAA-611 / 2603 V/R)

Member: D-alanine--D-alanyl carrier protein ligase, gene dltA (SAG1790), UniProt P59591, EC 6.2.1.54
  holo-[D-alanyl-carrier protein] + D-alanine + ATP = D-alanyl-[D-alanyl-carrier protein] + AMP + diphosphate [RHEA:55132]
  Location: Cytoplasm
  Evidence for the pathway: by sequence model
Member: D-alanyl carrier protein, gene dltC (SAG1788), UniProt P0A3A1
  Location: Cytoplasm
  Function: Carrier protein involved in the D-alanylation of lipoteichoic acid (LTA). The loading of thioester-linked D-alanine onto DltC is catalyzed by D-alanine--D-alanyl carrier protein ligase DltA. The DltC-carried D-alanyl group is further transferred to cell membrane phosphatidylglycerol (PG) by forming an ester bond, probably catalyzed by DltD. D-alanylation of LTA plays an important role in modulating the properties of the cell wall in Gram-positive bacteria, influencing the net charge of the cell wall.
  Evidence for the pathway: by sequence model

Pathway: lipoteichoic acid biosynthesis (cell wall biogenesis) in Streptococcus agalactiae serotype V (strain ATCC BAA-611 / 2603 V/R).
